Curated chemical-gene interactions, Comparative Toxicogenomics Database
Organism: Gallus gallus

Effects on cell and tissue processes:
- the compound inhibits the reaction [3-hydroxyglutaric acid results in increased necrotic cell death], in Embryo, Nonmammalian, Telencephalon, Neurons, Cells, Cultured (PMID 10759157)
- the compound inhibits the reaction [glutaric acid results in increased necrotic cell death], in Embryo, Nonmammalian, Telencephalon, Neurons, Cells, Cultured (PMID 10759157)

Compound: ifenprodil (MeSH C010739)
